A KEGG ortholog group

## Functional classification
KEGG Orthology (KO) > Brite Hierarchies > Protein families: signaling and cellular processes > Ion channels
Ion channels > Voltage-gated cation channels > Potassium channel, voltage-gated (Kv)

The ortholog described above: potassium voltage-gated channel Isk-related subfamily E member 1-like
KEGG ortholog K04895
Symbol: KCNE1L

## Genes in model organisms
Homo sapiens (human): KCNE5
Mus musculus (house mouse): Kcne5
Rattus norvegicus (rat): Kcne5

## Cross-references
GO: 0005249
TC: 8.A.10

## References
Angelo K et al. KCNE5 induces time- and voltage-dependent modulation of the KCNQ1 current. Biophys J 83:1997-2006 (2002) PMID:12324418
